Verapamil
Rattus norvegicus, Comparative Toxicogenomics Database, MeSH D014700

Verapamil results in decreased expression of mRNA:
- Abcb1a, Cyp3a18, Cyp3a9 (PMID 17973928)
- Cacna1c, Cacna1h (PMID 19791473)

Verapamil results in decreased activity of protein:
- Abcb1a, Abcb1b, Abcb4 (PMID 12202523)
- ABCB1 (PMID 31756430)

Verapamil results in decreased expression of protein:
- Cacna1c, Cacna1h (PMID 19791473)

Verapamil results in increased expression of mRNA:
- Casp3 (PMID 19815060)
- Gfap (PMID 22954530)

Verapamil affects the expression of protein:
- Gc, Gsn (PMID 23533533)

Verapamil results in increased activity of protein:
- ABCB1 (PMID 16033948)

Verapamil results in decreased localization of protein:
- Csrp3 (PMID 19376126)

Interactions in context:
- Verapamil inhibits the reaction [ABCB1 results in decreased susceptibility to Cadmium Chloride] (PMID 10636889)
- [Verapamil results in decreased activity of ABCB1 protein] inhibits the reaction [P-glycoprotein inducer and activator TX5 results in increased export of Rhodamine 123] (PMID 31756430)
- Verapamil inhibits the reaction [[Carbon Tetrachloride co-treated with lard co-treated with Ethanol] results in increased expression of ACTA2 protein] (PMID 17223571)
- Verapamil inhibits the reaction [Thioacetamide results in decreased expression of AKT1 mRNA] (PMID 30526075)
- Mevalonic Acid inhibits the reaction [Verapamil results in decreased expression of CACNA1C mRNA] (PMID 19791473)
- Mevalonic Acid inhibits the reaction [Verapamil results in decreased expression of CACNA1C protein] (PMID 19791473)
- Mevalonic Acid inhibits the reaction [Verapamil results in decreased expression of CACNA1H mRNA] (PMID 19791473)
- Mevalonic Acid inhibits the reaction [Verapamil results in decreased expression of CACNA1H protein] (PMID 19791473)
- Verapamil inhibits the reaction [LIF protein results in increased activity of CAMK2A protein] (PMID 11073891)
- Verapamil inhibits the reaction [LIF protein results in increased phosphorylation of CAMK2A protein] (PMID 11073891)
- Verapamil inhibits the reaction [LIF protein results in increased activity of CAMK4 protein] (PMID 11073891)
- Verapamil inhibits the reaction [Simvastatin results in increased activity of CASP3 protein] (PMID 14527821)
- Verapamil inhibits the reaction [Cyclosporine results in increased expression of CYP2C11 protein] (PMID 28899749)
- Verapamil inhibits the reaction [diphenylditelluride results in decreased phosphorylation of GFAP protein] (PMID 21863293)
- Verapamil inhibits the reaction [diphenylditelluride results in increased phosphorylation of GFAP protein] (PMID 21879721)
- Verapamil inhibits the reaction [Thioacetamide results in increased expression of GPT protein] (PMID 30526075)
- Verapamil inhibits the reaction [Thioacetamide results in decreased expression of HMOX1 mRNA] (PMID 30526075)
- Verapamil inhibits the reaction [Glucose results in increased expression of IAPP mRNA] (PMID 9142872)
- Verapamil inhibits the reaction [Diethylhexyl Phthalate results in increased secretion of IL6 protein] (PMID 35460826)
- Verapamil inhibits the reaction [Diethylhexyl Phthalate results in decreased expression of INSR mRNA] (PMID 35460826)
- Verapamil inhibits the reaction [Diethylhexyl Phthalate results in decreased expression of INSR protein] (PMID 35460826)
- Verapamil inhibits the reaction [Gentamicins results in increased phosphorylation of and results in increased activity of MAPK8 protein] (PMID 15936777)
- Verapamil promotes the reaction [ferrous sulfate results in increased expression of MMP13 protein] (PMID 27095094)
- Verapamil promotes the reaction [Paraquat results in increased activity of MPO protein] (PMID 17015168)
- Verapamil inhibits the reaction [Diethylhexyl Phthalate results in decreased expression of MTOR mRNA] (PMID 35460826)
- Verapamil inhibits the reaction [Diethylhexyl Phthalate results in decreased expression of MTOR protein] (PMID 35460826)
- Verapamil inhibits the reaction [diphenylditelluride results in decreased phosphorylation of NEFL protein] (PMID 21863293)
- Verapamil inhibits the reaction [diphenylditelluride results in increased phosphorylation of NEFL protein] (PMID 21879721)
- Verapamil inhibits the reaction [diphenylditelluride results in decreased phosphorylation of NEFM protein] (PMID 21863293)
- Verapamil inhibits the reaction [diphenylditelluride results in increased phosphorylation of NEFM protein] (PMID 21879721)
- Verapamil inhibits the reaction [Thioacetamide results in decreased expression of NFE2L2 mRNA] (PMID 30526075)
- Verapamil inhibits the reaction [Thioacetamide results in decreased expression of NFE2L2 protein] (PMID 30295103)
- Verapamil promotes the reaction [Cilostazol inhibits the reaction [Thioacetamide results in decreased expression of NFE2L2 protein]] (PMID 30295103)
- Verapamil inhibits the reaction [Diethylhexyl Phthalate results in increased expression of NLRP3 mRNA] (PMID 35460826)
- Verapamil inhibits the reaction [Diethylhexyl Phthalate results in increased expression of NLRP3 protein] (PMID 35460826)
- Verapamil inhibits the reaction [Thioacetamide results in decreased expression of NQO1 protein] (PMID 30295103)
- Verapamil promotes the reaction [Cilostazol inhibits the reaction [Thioacetamide results in decreased expression of NQO1 protein]] (PMID 30295103)
- Verapamil inhibits the reaction [SLC22A2 protein results in increased uptake of mepiquat] (PMID 33639197)
- Verapamil inhibits the reaction [Diethylhexyl Phthalate results in decreased expression of SLC2A4 mRNA] (PMID 35460826)
- Verapamil inhibits the reaction [Diethylhexyl Phthalate results in decreased expression of SLC2A4 protein] (PMID 35460826)
- [Verapamil co-treated with Cilostazol] inhibits the reaction [Thioacetamide results in decreased activity of SOD1 protein] (PMID 30295103)
- Verapamil inhibits the reaction [Dexamethasone inhibits the reaction [Paraquat results in increased activity of SOD1 protein]] (PMID 17015168)
- Verapamil inhibits the reaction [Thioacetamide results in decreased activity of SOD1 protein] (PMID 30295103)
- Verapamil inhibits the reaction [Dexamethasone inhibits the reaction [Paraquat results in increased activity of SOD2 protein]] (PMID 17015168)
- Verapamil inhibits the reaction [Isoproterenol results in increased phosphorylation of and results in increased expression of STAT3 protein] (PMID 19299911)
- Verapamil inhibits the reaction [Phenylephrine results in increased phosphorylation of and results in increased expression of STAT3 protein] (PMID 19299911)
- Verapamil inhibits the reaction [[Carbon Tetrachloride co-treated with lard co-treated with Ethanol] results in increased expression of TGFB1 protein] (PMID 17223571)
- Verapamil inhibits the reaction [ferrous sulfate results in increased expression of TIMP1 protein] (PMID 27095094)
- Verapamil inhibits the reaction [Diethylhexyl Phthalate results in increased secretion of TNF protein] (PMID 35460826)
- Verapamil inhibits the reaction [Diethylhexyl Phthalate results in increased expression of TXNIP mRNA] (PMID 35460826)
- Verapamil inhibits the reaction [Diethylhexyl Phthalate results in increased expression of TXNIP protein] (PMID 35460826)
- Verapamil inhibits the reaction [diphenylditelluride results in decreased phosphorylation of VIM protein] (PMID 21863293)
- Verapamil inhibits the reaction [diphenylditelluride results in increased phosphorylation of VIM protein] (PMID 21879721)

Effects on cell and tissue processes:
- Verapamil inhibits the reaction [Simvastatin results in increased apoptotic process], in Muscle, Smooth, Vascular, Cell Line (PMID 14527821)
- Verapamil promotes the reaction [ferrous sulfate results in increased apoptotic process], in Hepatic Stellate Cells, Cell Line, Transformed (PMID 27095094)
- Verapamil affects calcium ion homeostasis, in Blood Platelets (PMID 23533533)
- Verapamil inhibits the reaction [Hydrogen Peroxide results in increased calcium ion import], in Pancreas, Cell Line, Tumor (PMID 24646700)
- Verapamil affects calcium-mediated signaling, in Heart (PMID 11129949)
- Verapamil affects calcium-mediated signaling (PMID 9142872)
- Verapamil inhibits the reaction [Simvastatin results in increased calcium-mediated signaling], in Muscle, Smooth, Vascular, Cell Line (PMID 14527821)
- Verapamil inhibits the reaction [Succimer results in increased calcium-mediated signaling], in Aorta, Muscle, Smooth, Vascular, Cells, Cultured (PMID 12754110)
- Verapamil affects the reaction [Hydrogen Peroxide results in increased cell death], in Pancreas, Cell Line, Tumor (PMID 24646700)
- Verapamil inhibits the reaction [ferrous sulfate results in increased cell population proliferation], in Hepatic Stellate Cells, Cell Line, Transformed (PMID 27095094)
- Verapamil inhibits the reaction [[Pyruvaldehyde affects cellular calcium ion homeostasis] which results in increased abundance of Calcium], in Myocytes, Cardiac, Cells, Cultured, Intracellular Space (PMID 38555048)
- Verapamil affects detection of oxidative stress, in Liver (PMID 24486436)
- Verapamil inhibits the reaction [Cyclosporine results in increased epoxygenase P450 pathway], in Kidney (PMID 28899749)
- Verapamil inhibits the reaction [[Cyclosporine results in increased epoxygenase P450 pathway] which results in increased chemical synthesis of 14,15-epoxy-5,8,11-eicosatrienoic acid], in Kidney (PMID 28899749)
- Verapamil inhibits the reaction [[Cyclosporine results in increased epoxygenase P450 pathway] which results in increased chemical synthesis of 20-hydroxy-5,8,11,14-eicosatetraenoic acid], in Kidney (PMID 28899749)
- Verapamil results in increased epoxygenase P450 pathway, in Kidney (PMID 28899749)
- [Verapamil results in increased epoxygenase P450 pathway] which results in increased chemical synthesis of 14,15-epoxy-5,8,11-eicosatrienoic acid, in Kidney (PMID 28899749)
- [Verapamil results in increased epoxygenase P450 pathway] which results in increased chemical synthesis of 20-hydroxy-5,8,11,14-eicosatetraenoic acid, in Kidney (PMID 28899749)
- Verapamil inhibits the reaction [Diethylhexyl Phthalate results in increased glutathione metabolic process], in Hepatocytes, Cell Line (PMID 35460826)
- Verapamil inhibits the reaction [[Diethylhexyl Phthalate results in increased glutathione metabolic process] which results in decreased abundance of Glutathione], in Hepatocytes, Cell Line (PMID 35460826)
- Verapamil inhibits the reaction [[Thioacetamide affects glutathione metabolic process] which results in decreased abundance of Glutathione], in Liver (PMID 30526075)
- Verapamil inhibits the reaction [Thioacetamide results in increased inflammatory response], in Liver (PMID 30526075)
- Verapamil inhibits the reaction [Diethylhexyl Phthalate results in decreased insulin receptor signaling pathway via phosphatidylinositol 3-kinase], in Liver (PMID 35460826)
- Verapamil inhibits the reaction [Diethylhexyl Phthalate results in decreased insulin receptor signaling pathway via phosphatidylinositol 3-kinase], in Hepatocytes, Cell Line (PMID 35460826)
- Verapamil inhibits the reaction [ginsenoside Re affects intestine smooth muscle contraction], in Jejunum (PMID 24658813)
- Verapamil inhibits the reaction [ferrous sulfate results in increased iron ion transport], in Hepatic Stellate Cells, Cell Line, Transformed (PMID 27095094)
- Verapamil inhibits the reaction [[Thioacetamide affects lipid catabolic process] which results in increased abundance of Malondialdehyde], in Liver (PMID 30526075)
- Verapamil inhibits the reaction [Diethylhexyl Phthalate results in increased lipid oxidation], in Hepatocytes, Cell Line (PMID 35460826)
- Verapamil inhibits the reaction [[Diethylhexyl Phthalate results in increased lipid oxidation] which results in increased abundance of Malondialdehyde], in Hepatocytes, Cell Line (PMID 35460826)
- Verapamil promotes the reaction [Methamphetamine results in decreased maintenance of blood-brain barrier], in Brain, Microvessels, Endothelial Cells, Cells, Cultured (PMID 28223141)
- [Verapamil co-treated with Cilostazol] inhibits the reaction [Thioacetamide results in increased membrane lipid catabolic process], in Kidney (PMID 30295103)
- Verapamil inhibits the reaction [Thioacetamide results in increased membrane lipid catabolic process], in Kidney (PMID 30295103)
- Verapamil results in increased methotrexate transport, in Intestines (PMID 27377006)
- [Verapamil co-treated with Cilostazol] inhibits the reaction [Thioacetamide results in increased necrotic cell death], in Kidney (PMID 30295103)
- Verapamil inhibits the reaction [Thioacetamide results in increased necrotic cell death], in Kidney (PMID 30295103)
- Verapamil results in increased negative regulation of cell population proliferation, in Kidney, Epithelial Cells, Cell Line (PMID 32522578)
- Verapamil inhibits the reaction [Diethylhexyl Phthalate results in increased negative regulation of glutathione peroxidase activity], in Hepatocytes, Cell Line (PMID 35460826)
- Verapamil inhibits the reaction [Cisplatin results in increased negative regulation of intestinal absorption], in Intestine, Small (PMID 33965372)
- Verapamil inhibits the reaction [[Cisplatin results in increased negative regulation of intestinal absorption] which results in decreased uptake of Gatifloxacin], in Intestine, Small (PMID 33965372)
- Verapamil inhibits the reaction [[Cisplatin results in increased negative regulation of intestinal absorption] which results in decreased uptake of Methylprednisolone], in Duodenum (PMID 33965372)
- Verapamil inhibits the reaction [[Cisplatin results in increased negative regulation of intestinal absorption] which results in decreased uptake of Methylprednisolone], in Jejunum (PMID 33965372)
- Verapamil inhibits the reaction [Diethylhexyl Phthalate results in increased negative regulation of protein kinase B signaling], in Liver (PMID 35460826)
- Verapamil inhibits the reaction [Diethylhexyl Phthalate results in increased negative regulation of protein kinase B signaling], in Hepatocytes, Cell Line (PMID 35460826)
- Verapamil inhibits the reaction [Diethylhexyl Phthalate results in increased negative regulation of superoxide dismutase activity], in Hepatocytes, Cell Line (PMID 35460826)
- Verapamil results in increased negative regulation of systemic arterial blood pressure, in Cardiovascular System (PMID 28899749)
- Verapamil inhibits the reaction [[Thioacetamide affects nitric oxide metabolic process] which results in increased abundance of Nitric Oxide], in Liver (PMID 30526075)
- Verapamil promotes the reaction [Methamphetamine results in increased positive regulation of apoptotic process], in Brain, Microvessels, Endothelial Cells, Cells, Cultured (PMID 28223141)
- Verapamil promotes the reaction [Methamphetamine results in increased positive regulation of cysteine-type endopeptidase activity involved in execution phase of apoptosis], in Brain, Microvessels, Endothelial Cells, Cells, Cultured (PMID 28223141)
- Verapamil inhibits the reaction [Diethylhexyl Phthalate results in increased positive regulation of cytokine production involved in inflammatory response], in Liver (PMID 35460826)
- Verapamil inhibits the reaction [cirazoline results in increased positive regulation of cytosolic calcium ion concentration], in Tail, Arteries (PMID 11964372)
- Verapamil results in increased positive regulation of intestinal absorption, in Intestines (PMID 22561891)
- Verapamil results in increased positive regulation of intestinal absorption, in Intestine, Small (PMID 33965372)
- [Verapamil results in increased positive regulation of intestinal absorption] which results in increased uptake of geniposide, in Intestines (PMID 22561891)
- [Verapamil results in increased positive regulation of intestinal absorption] which results in increased uptake of Methylprednisolone, in Ileum (PMID 33965372)
- [Verapamil results in increased positive regulation of intestinal absorption] which results in increased uptake of Rhodamine 123, in Intestine, Small (PMID 33965372)
- Verapamil promotes the reaction [Methamphetamine results in increased positive regulation of reactive oxygen species biosynthetic process], in Brain, Microvessels, Endothelial Cells, Cells, Cultured (PMID 28223141)
- Verapamil promotes the reaction [[Methamphetamine results in increased positive regulation of reactive oxygen species biosynthetic process] which results in increased abundance of Reactive Nitrogen Species], in Brain, Microvessels, Endothelial Cells, Cells, Cultured (PMID 28223141)
- Verapamil inhibits the reaction [Cyclosporine results in increased positive regulation of systemic arterial blood pressure], in Cardiovascular System (PMID 28899749)
- [Verapamil co-treated with Thapsigargin] inhibits the reaction [cirazoline results in increased positive regulation of vasoconstriction], in Tail, Arteries (PMID 11964372)
- Verapamil inhibits the reaction [cirazoline results in increased positive regulation of vasoconstriction], in Tail, Arteries (PMID 11964372)
- Verapamil inhibits the reaction [Cyclosporine inhibits the reaction [Phenylephrine results in increased positive regulation of vasoconstriction]], in Kidney, Blood Vessels (PMID 28899749)
- Verapamil inhibits the reaction [Melatonin inhibits the reaction [Methamphetamine results in decreased positive regulation of xenobiotic detoxification by transmembrane export across the plasma membrane]], in Brain, Microvessels, Endothelial Cells, Cells, Cultured (PMID 28223141)
- soybean oil, phospholipid emulsion inhibits the reaction [Verapamil affects regulation of blood pressure], in Femoral Vein (PMID 28741374)
- Verapamil affects regulation of blood pressure, in Femoral Vein (PMID 28741374)
- Verapamil inhibits the reaction [indanidine results in increased regulation of blood pressure], in Cardiovascular System (PMID 6144555)
- Verapamil results in decreased regulation of blood pressure, in Cardiovascular System (PMID 11129949, 3539794)
- Verapamil results in decreased regulation of blood pressure, in Blood Vessels (PMID 2901472)
- [Verapamil co-treated with Thapsigargin] inhibits the reaction [cirazoline affects regulation of cytosolic calcium ion concentration], in Tail, Arteries (PMID 11964372)
- Verapamil inhibits the reaction [Pyruvaldehyde affects regulation of heart contraction], in Heart (PMID 38555048)
- Amrinone affects the reaction [Verapamil results in decreased regulation of heart rate], in Heart (PMID 9184818)
- Glucagon inhibits the reaction [Verapamil results in decreased regulation of heart rate], in Heart (PMID 9184818)
- Verapamil affects regulation of heart rate, in Femoral Vein (PMID 28741374)
- Verapamil results in decreased regulation of heart rate, in Heart (PMID 11129949, 9184818)
- Verapamil inhibits the reaction [Glucose affects regulation of ventricular cardiac muscle cell membrane repolarization], in Heart Ventricles (PMID 11357477)
- Verapamil inhibits the reaction [INS protein results in decreased renal sodium excretion], in Kidney (PMID 9269636)
- [Verapamil co-treated with Cilostazol] inhibits the reaction [Thioacetamide results in increased response to oxidative stress], in Kidney (PMID 30295103)
- Verapamil inhibits the reaction [Thioacetamide results in increased response to oxidative stress], in Kidney (PMID 30295103)
- Verapamil inhibits the reaction [Thioacetamide results in increased superoxide dismutase activity], in Liver (PMID 30526075)
- [Calcium deficiency co-treated with Oxygen deficiency co-treated with Verapamil] promotes the reaction [Serotonin results in increased vasoconstriction], in Pulmonary Artery (PMID 11736687)
- soybean oil, phospholipid emulsion inhibits the reaction [Verapamil inhibits the reaction [Phenylephrine results in increased vasoconstriction]], in Aorta (PMID 28741374)
- soybean oil, phospholipid emulsion inhibits the reaction [Verapamil inhibits the reaction [Potassium Chloride results in increased vasoconstriction]], in Aorta (PMID 28741374)
- Verapamil inhibits the reaction [[Halothane co-treated with Oxygen deficiency] inhibits the reaction [Serotonin results in increased vasoconstriction]], in Pulmonary Artery (PMID 11736687)
- Verapamil inhibits the reaction [Halothane inhibits the reaction [Serotonin results in increased vasoconstriction]], in Pulmonary Artery (PMID 11736687)
- Verapamil inhibits the reaction [Ouabain results in increased vasoconstriction], in Liver (PMID 6278135)
- Verapamil inhibits the reaction [Phenylephrine results in increased vasoconstriction], in Aorta (PMID 28741374)
- Verapamil inhibits the reaction [Potassium Chloride results in increased vasoconstriction], in Aorta (PMID 28741374)
- Verapamil inhibits the reaction [Potassium results in increased vasoconstriction], in Brain, Basilar Artery (PMID 19783864)
- Verapamil inhibits the reaction [Serotonin results in increased vasoconstriction], in Brain, Basilar Artery (PMID 19783864)
- Verapamil affects the reaction [endothelium-dependent hyperpolarization factor results in increased vasodilation], in Kidney, Blood Vessels (PMID 28899749)
- Verapamil inhibits the reaction [HET0016 promotes the reaction [Carbachol results in increased vasodilation]], in Kidney, Blood Vessels (PMID 28899749)
- Verapamil inhibits the reaction [Ketamine results in increased vasodilation], in Lung, Blood Vessels (PMID 9768801)
- Verapamil promotes the reaction [[Cyclosporine co-treated with Enzyme Inhibitors co-treated with Diclofenac] promotes the reaction [Carbachol results in increased vasodilation]], in Kidney (PMID 28899749)
- Verapamil promotes the reaction [Cyclosporine promotes the reaction [N-methylsulfonyl-6-(2-propargyloxyphenyl)hexanamide inhibits the reaction [Carbachol results in increased vasodilation]]], in Kidney (PMID 28899749)
- Verapamil promotes the reaction [N-methylsulfonyl-6-(2-propargyloxyphenyl)hexanamide inhibits the reaction [Carbachol results in increased vasodilation]], in Kidney (PMID 28899749)
- Verapamil results in decreased xenobiotic metabolic process, in Brain (PMID 33957192)
- Verapamil results in decreased xenobiotic metabolic process, in Cerebrospinal Fluid (PMID 33957192)
- [Verapamil results in decreased xenobiotic metabolic process] which results in decreased metabolism of and results in increased abundance of Risperidone, in Brain (PMID 33957192)
- [Verapamil results in decreased xenobiotic metabolic process] which results in decreased metabolism of and results in increased abundance of Risperidone, in Cerebrospinal Fluid (PMID 33957192)
- [isoborneol results in increased xenobiotic transport across blood-brain barrier] which results in increased transport of Verapamil, in Blood-Brain Barrier, Cells, Cultured (PMID 26593909)
